Traf6 (TNF receptor-associated factor 6)
Mus musculus, UbiBrowser, known E3 ligase substrates

E3 family: RING

Substrates (15):
- Birc2 (baculoviral IAP repeat-containing 2): PMID 19898473
- Ezh2 (enhancer of zeste 2 polycomb repressive complex 2 subunit): TRAF6 mediated the ubiquitination of EZH2 and increased miR-429 expression, and miR-429 targeted PPARalpha; PMID 33996254
- Map3k7 (mitogen-activated protein kinase kinase kinase 7): From a mechanistic perspective, MTDH recruited TRAF6 to TAK1, leading to TRAF6-mediated TAK1 K63 ubiquitination and phosphorylation, ultimately facilitating TLR-induced NF-kappaB and MAPK signaling; PMID 33987665
- Map3k5 (mitogen-activated protein kinase kinase kinase 5): Conclusion: These results suggest that Lys6-linked polyubiquitination of ASK1 by TRAF6 represents a mechanism underlying ASK1 activation in hepatocytes and a key driving force of proinflammatory and profibrogenic responses in NASH; PMID 31222801
- Nr2c2 (nuclear receptor subfamily 2, group C, member 2): PMID 22199232
- Akt1 (Akt serine/threonine kinase 1): PMID 22199232
- Ikbkg (inhibitor of kappaB kinase gamma): PMID 22199232
- Traf6 (TNF receptor-associated factor 6): PMID 22199232
- Birc3 (baculoviral IAP repeat-containing 3): PMID 19898473
- Casp8 (caspase 8): TP53INP2 binds caspase-8 and the ubiquitin ligase TRAF6, thereby promoting the ubiquitination and activation of caspase-8 by TRAF6; PMID 30979779
- Tnfaip3 (tumor necrosis factor, alpha-induced protein 3): PMID 29720226
- Foxp3 (forkhead box P3): We further determined that FOXP3 undergoes K63-linked ubiquitination at lysine 262 mediated by the E3 ligase TRAF6; PMID 30886050
- Ecsit (ECSIT signalling integrator): Interestingly, p62-ECSIT interaction inhibited the interaction between TRAF6 and ECSIT and attenuated the ubiquitination of ECSIT; PMID 31281713
- Rab7 (RAB7, member RAS oncogene family): In mature endosomes, RAB7 directly interacts with TRAF6 E3 ubiquitin ligase, which catalyzes K63 polyubiquitination for NF-kappaB activation; PMID 31932498
- Ripk2 (receptor (TNFRSF)-interacting serine-threonine kinase 2): PMID 22199232
